Organism: Homo sapiens
Source: HTRIdb
Content: experimentally verified transcription factor binding to human genes, grouped by technique and paper

Chromatin Immunoprecipitation, PMID 17237818 (1):
- MT-CO2 (mitochondrially encoded cytochrome c oxidase II)

Chromatin Immunoprecipitation, PMID 19340300 (1):
- CDKN2A (cyclin dependent kinase inhibitor 2A)

Electrophoretic Mobility Shift Assay, PMID 16810739 (1):
- CCL17 (C-C motif chemokine ligand 17)

Transcription factor: STAT6 (signal transducer and activator of transcription 6)
